A lipid-related gene of Danio rerio (LIPID MAPS Proteome Database).

Function: Guanine nucleotide-binding proteins (G proteins) are involved as a modulator or transducer in various transmembrane signaling systems. The beta and gamma chains are required for the GTPase activity, for replacement of GDP by GTP, and for G protein- effector interaction.
Similarity: Belongs to the G protein gamma family.
Subcellular Location: Cell membrane ; Lipid-anchor ; Cytoplasmic side .
Subunit: G proteins are composed of 3 units; alpha, beta and gamma.
Domains: G-protein gamma-like domain; Gprotein-gamma

Together, these records describe gngt2b, guanine nucleotide binding protein (G protein), gamma transducing activity polypeptide 2b (Danio rerio).